Glycerol degradation via glycerol kinase pathway in Psychromonas ingrahamii (strain DSM 17664 / CCUG 51855 / 37)

Class: Polyol metabolism

Sub-pathway: sn-glycerol 3-phosphate from glycerol
Step 1 of 1: Glycerol kinase, gene glpK (Ping_3168), UniProt A1SZE1, EC 2.7.1.30
  glycerol + ATP = sn-glycerol 3-phosphate + ADP + H(+) [RHEA:21644]
  Regulation: Inhibited by fructose 1,6-bisphosphate (FBP).
  Evidence for the pathway: by sequence model
